Caption: Ascorbate biosynthesis in microalgae. Microalgae use two distinct pathways: plant pathway (D-mannose/L-galactose pathway) or Euglena pathway (D-galacturonate pathway). Chlorophyta and Euglenophyta have been demonstrated to use the plant pathway and Euglena pathway, respectively. Rhodophyta lacking the VTC2 homolog are predicted to use a modified plant pathway including alternative L-galactose phosphorylase instead of VTC2. Heterokontophyta and Haptophyta are predicted to use the Euglena pathway. PMI, phosphomannose isomerase; PMM, phosphomannomutase; VTC1, GDP-L-mannose pyrophosphorylase; GME, GDP-D-mannose-3’,5’-epimerase; VTC2, L-galactose phosphorylase; VTC4, L-galactose-1-P phosphatase; L-galDH, L-galactose dehydrogenase; GLDH, L-galactono-1,4-lactone dehydrogenase; GalUAR, D-galacturonic acid reductase; ALase, aldonolactonase.
Paper: Diverse Biosynthetic Pathways and Protective Functions against Environmental Stress of Antioxidants in Microalgae. Shun Tamaki, et al. Plants (Basel). 2021 Jun;10(6):1250. PMC8234872, F2
Pathway figure: Diverse Biosynthetic Pathways and Protective Functions against Environmental Stress of Antioxidants in Microalgae
